Category: Non-cancerous tissue
Organism: Homo sapiens
Source: UniProt tissue, tissue

Members (2):
1. ARHGAP45, ISG15